Relations of Homo sapiens SGMS2 in KEGG, through Pathway Commons
Pathway Commons derived these pairs by rule from the database's reactions. Any PMIDs belong to those reactions, and may not test the pair.

SGMS2 catalyses a step that follows the step catalysed by LPCAT3; LPL.
SGMS2 catalyses a step that precedes the step catalysed by LCAT; LRAT.